Target: TRIM44
Organism: Homo sapiens
Identifier: Q96DX7
Protein name: Tripartite motif-containing protein 44

Regulation collected from pathway and interaction resources:
- hsa-miR-29b targets the mRNA of TRIM44 [miRTarBase; PMID 33679655]
- Binding partners, no direction known: TRIM10 [HINT, HuRI, IntAct; PMID 33961781, 32296183]

Intercellular roles and location: intracellular